# Son of sevenless homolog 1 (SOS1, UniProt Q07889)

Organism: Homo sapiens

## Function
Promotes the exchange of Ras-bound GDP by GTP

## Reactions catalysed
Guanosine triphosphate + Water => Guanosine diphosphate + Phosphate

## Reactions it takes part in
Growth factor receptor-bound protein 2 => Son of sevenless homolog 1
Son of sevenless homolog 1 => GTPase NRas + GTPase KRas + GTPase HRas
GRB2-IRS-SHC complex + Son of sevenless homolog 1 => GRB2-SOS-IRS-SHC complex
Son of sevenless homolog 1 => GRB2-SHC1-SOS1 complex
Son of sevenless homolog 1 => THPO-MPL-GRB2-SOS1 complex

## Regulation
Growth factor receptor-bound protein 2 activates (+) Son of sevenless homolog 1
Son of sevenless homolog 1 activates (+) GTPase HRas with GTP
Son of sevenless homolog 1 activates (+) GTPase HRas
Epidermal growth factor receptor activates (+) Son of sevenless homolog 1
Son of sevenless homolog 1 activates (+) Guanosine triphosphate
Linker for activation of T-cells family member 1 with Phosphate activates (+) Son of sevenless homolog 1
Son of sevenless homolog 1 activates (+) RAS guanyl-releasing protein 1
SHC-transforming protein 1 activates (+) [Growth factor receptor-bound protein 2:SHC-transforming protein 1:Son of sevenless homolog 1]
[Growth factor receptor-bound protein 2:SHC-transforming protein 1:Son of sevenless homolog 1] activates (+) Guanosine diphosphate